Organism: Roseiflexus sp. (strain RS-1)

Member: Elongation factor P, gene efp (RoseRS_3411), UniProt A5UYR6
  Location: Cytoplasm
  Function: Involved in peptide bond synthesis. Stimulates efficient translation and peptide-bond synthesis on native or reconstituted 70S ribosomes in vitro. Probably functions indirectly by altering the affinity of the ribosome for aminoacyl-tRNA, thus increasing their reactivity as acceptors for peptidyl transferase.
  Evidence for the pathway: by sequence model

Pathway: polypeptide chain elongation (protein biosynthesis) in Roseiflexus sp. (strain RS-1).
